# MSL3
Organism: Homo sapiens
Modification: monoubiquitination
Protein name: MSL complex subunit 3

Substrates and sites (the sources may list a subunit or partner of the modifying enzyme):
1. H2BC1: Lys36 [SIGNOR; PMID 21726816]
2. H2BC11: Lys35 [SIGNOR; PMID 21726816]
3. H2BC12: Lys35 [SIGNOR; PMID 21726816]
4. H2BC12L: Lys35 [SIGNOR; PMID 21726816]
5. H2BC13: Lys35 [SIGNOR; PMID 21726816]
6. H2BC14: Lys35 [SIGNOR; PMID 21726816]
7. H2BC15: Lys35 [SIGNOR; PMID 21726816]
8. H2BC17: Lys35 [SIGNOR; PMID 21726816]
9. H2BC18: Lys35 [SIGNOR; PMID 21726816]
10. H2BC20P: Lys35 [SIGNOR; PMID 21726816]
11. H2BC26: Lys35 [SIGNOR; PMID 21726816]
12. H2BC3: Lys35 [SIGNOR; PMID 21726816]
13. H2BC5: Lys35 [SIGNOR; PMID 21726816]
14. H2BC6: Lys35 [SIGNOR; PMID 21726816]
15. H2BC9: Lys35 [SIGNOR; PMID 21726816]
16. H2BW2: Lys35 [SIGNOR; PMID 21726816]